Organism: Homo sapiens
Source: CollecTRI2
Regulator class: candidate transcription cofactor
Content: signed links from curated resources and from text mining of abstracts (ExTRI2); counts in brackets are statements of an increase or a decrease

Activated targets (3):
- CDX2 (caudal type homeobox 2): ExTRI2; PMID 34906611
- POU5F1 (POU class 5 homeobox 1): ExTRI2; PMID 34906611
- SOX2 (SRY-box transcription factor 2): ExTRI2; PMID 34906611

Repressed targets (11):
- BLM (BLM RecQ like helicase): ExTRI2; PMID 29767268
- TRIM13 (tripartite motif containing 13): ExTRI2 (0 up, 4 down); PMID 37205848
- MUL1 (mitochondrial E3 ubiquitin protein ligase 1): ExTRI2; PMID 37205848
- NCOR2 (nuclear receptor corepressor 2): ExTRI2; PMID 32508530
- TWF2 (twinfilin actin binding protein 2): ExTRI2; PMID 29767268
- NANOG (Nanog homeobox): ExTRI2 (1 up, 1 down); PMID 34906611, 32169107
- SMC3 (structural maintenance of chromosomes 3): ExTRI2; PMID 29767268
- MGMT (O-6-methylguanine-DNA methyltransferase): SIGNOR (0 up, 3 down); PMID 15657354
- SLC30A7 (solute carrier family 30 member 7): ExTRI2; PMID 29767268
- PSMB6 (proteasome 20S subunit beta 6): ExTRI2; PMID 29767268
- DUSP1 (dual specificity phosphatase 1): ExTRI2; PMID 26180518

Targets with no sign in the literature, given a negative sign by the database's default rules (3):
- CCR4 (C-C motif chemokine receptor 4): ExTRI2; PMID 11429045
- CEBPA (CCAAT enhancer binding protein alpha): ExTRI2; PMID 30423293
- PPP5C (protein phosphatase 5 catalytic subunit): ExTRI2; PMID 32508530

Regulator: CHAF1B (chromatin assembly factor 1 subunit B)
